nonylphenol
Oryzias latipes, Comparative Toxicogenomics Database, MeSH C025256

Nonylphenol results in increased expression of mRNA:
- ESR1, VTG1, VTG2 (PMID 15820104)
- CYP19A1, TP53 (PMID 14595849)
- 1-SF (PMID 12359393)

Nonylphenol results in decreased expression of mRNA:
- GNRH1, GNRH2, GNRH3 (PMID 22497783)

Nonylphenol results in increased activity of protein:
- ESR1 (PMID 24689804)
